Tmem109 (MGI:MGI:1915789)
Organism: Mus musculus
Type: Gene Ontology causal activity model

Annotated activities:
- Tmem109 acts causally upstream of or within negative regulation of programmed cell death [PMID 23542032]
- Tmem109 acts causally upstream of or within intrinsic apoptotic signaling pathway in response to DNA damage by p53 class mediator (occurs in ciliated cell) [PMID 20060811]
- Tmem109 acts causally upstream of or within cellular response to gamma radiation [PMID 23542032]
- Tmem109 has protein binding [PMID 23542032]
Other statements:
- Tmem109 (located in endoplasmic reticulum) [GO_REF:0000008]
- Tmem109 (located in nuclear membrane) [GO_REF:0000008]